3-methoxytyramine
Type: small molecule
Organism: Homo sapiens
Identifier: CHEBI:1582

Targets:
- 3-methoxytyramine (small molecule) up-regulates the quantity of 3,4-dihydroxyphenylacetaldehyde (small molecule) as its precursor. NBK536726